Category: Metal-binding (part 1 of 2)
Organism: Homo sapiens
Source: UniProt keyword, keyword

Members (4007):
1. 113, 2, A3GALT2, AARS1, AARS2, AARSD1, AASDHPPT, ABAT, ABCB10, ABCC8, ABCE1, ABCG5, ABCG8, ABL1, ABL2, ABLIM1, ABLIM2, ABLIM3, ABO, ACACA, ACACB, ACAN, ACAP1, ACAP2, ACAP3, ACAT1, ACE, ACE2, ACER1, ACER2, ACER3, ACLY, ACMSD, ACO1, ACO2, ACOT13, ACP5, ACP7, ACSM1, ACSM2A, ACSM2B, ACSM3, ACSM4, ACSM5, ACSM6, ACTN1, ACTN2, ACTN3, ACTN4, ACVR1
2. ACVR1B, ACVR1C, ACVR2A, ACVR2B, ACVRL1, ACY1, ACY3, ADA, ADA2, ADAM10, ADAM12, ADAM15, ADAM17, ADAM19, ADAM20, ADAM21, ADAM28, ADAM30, ADAM33, ADAM8, ADAM9, ADAMDEC1, ADAMTS1, ADAMTS10, ADAMTS12, ADAMTS13, ADAMTS14, ADAMTS15, ADAMTS16, ADAMTS17, ADAMTS18, ADAMTS19, ADAMTS2, ADAMTS20, ADAMTS3, ADAMTS4, ADAMTS5, ADAMTS6, ADAMTS7, ADAMTS8, ADAMTS9, ADAP1, ADAP2, ADAR, ADARB1, ADARB2, ADAT1, ADAT2, ADAT3, ADCY1
3. ADCY10, ADCY2, ADCY3, ADCY4, ADCY5, ADCY6, ADCY7, ADCY8, ADCY9, ADGB, ADGRG6, ADGRL3, ADH1A, ADH1B, ADH1C, ADH4, ADH5, ADH6, ADH7, ADI1, ADIPOR1, ADIPOR2, ADK, ADNP, ADNP2, ADO, ADPGK, ADPRH, ADPRM, ADPRS, ADSS1, ADSS2, AEBP2, AFG3L2, AFP, AGAP1, AGAP11, AGAP2, AGAP3, AGAP4, AGAP5, AGAP6, AGAP7P, AGAP9, AGBL1, AGBL2, AGBL3, AGBL4, AGBL5, AGFG1
4. AGFG2, AGMAT, AGO2, AGO3, AGRN, AGTPBP1, AICDA, AIF1, AIF1L, AIFM3, AIRE, AJUBA, AKAP13, AKAP8, AKAP8L, AKT2, ALAD, ALB, ALKBH1, ALKBH2, ALKBH3, ALKBH4, ALKBH5, ALKBH6, ALKBH7, ALKBH8, ALOX12, ALOX12B, ALOX15, ALOX15B, ALOX5, ALOXE3, ALPG, ALPI, ALPL, ALPP, AMDHD1, AMDHD2, AMFR, AMHR2, AMPD1, AMPD2, AMPD3, AMY1A, AMY1B, AMY1C, AMY2A, AMY2B, AMZ1, AMZ2
5. ANAPC11, ANGPT2, ANKFY1, ANKIB1, ANKMY1, ANKMY2, ANKZF1, ANO1, ANO6, ANPEP, ANTXR1, ANTXR2, ANTXRL, ANXA1, ANXA8, ANXA8L1, AOAH, AOC1, AOC2, AOC3, AOPEP, AOX1, APCS, APEX1, APEX2, APIP, APLF, APLP1, APLP2, APOBEC1, APOBEC2, APOBEC3A, APOBEC3B, APOBEC3C, APOBEC3D, APOBEC3F, APOBEC3G, APOBEC3H, APOBEC4, APP, APTX, AR, ARAF, ARAP1, ARAP2, ARAP3, ARFGAP1, ARFGAP2, ARFGAP3, ARG1
6. ARG2, ARHGAP29, ARHGAP45, ARHGEF18, ARHGEF2, ARHGEF28, ARID2, ARIH1, ARIH2, ARK2C, ARL1, ARL3, ARL6, ARMT1, ARSA, ARSB, ARSD, ARSF, ARSG, ARSH, ARSI, ARSJ, ARSK, ARSL, ASAH2, ASAP1, ASAP2, ASAP3, ASGR1, ASH1L, ASH2L, ASPA, ASPH, ASPHD2, ASTL, ASTN2, ASXL1, ASXL2, ASXL3, ATF2, ATF7, ATL2, ATMIN, ATOX1, ATP10A, ATP10B, ATP10D, ATP11A, ATP11B, ATP11C
7. ATP12A, ATP13A1, ATP13A2, ATP13A3, ATP13A4, ATP13A5, ATP1A1, ATP1A2, ATP1A3, ATP1A4, ATP23, ATP2A1, ATP2A2, ATP2A3, ATP2B1, ATP2B2, ATP2B3, ATP2B4, ATP2C1, ATP2C2, ATP4A, ATP5F1B, ATP7A, ATP7B, ATP8A1, ATP8A2, ATP8B1, ATP8B2, ATP8B3, ATP8B4, ATP9A, ATP9B, ATRX, ATXN7L3, B3GAT1, B3GAT2, B3GAT3, B4GALT1, B4GALT2, B4GALT3, B4GALT4, B4GALT5, B4GALT6, B4GALT7, B4GAT1, BAIAP3, BAK1, BARD1, BAZ1A, BAZ1B
8. BAZ2A, BAZ2B, BBOX1, BCKDHA, BCL11A, BCL11B, BCL6, BCL6B, BCO1, BCO2, BEST2, BEST3, BEST4, BEX1, BEX2, BEX3, BEX4, BEX5, BFAR, BGLAP, BHMT, BHMT2, BIRC2, BIRC3, BIRC5, BIRC6, BIRC7, BIRC8, BLM, BLVRA, BMI1, BMP1, BMPR1A, BMPR1B, BMPR2, BMX, BNC1, BNC2, BPHL, BPNT1, BPNT2, BPTF, BRAF, BRAP, BRCA1, BRCC3, BRD1, BRF1, BRF2, BRIP1
9. BRPF1, BRPF3, BRSK1, BRSK2, BSN, BSPRY, BTK, C11orf54, C1GALT1, C1S, C2, C2CD5, CA1, CA12, CA13, CA14, CA2, CA3, CA4, CA5A, CA5B, CA6, CA7, CA8, CA9, CABCOCO1, CABP1, CABP2, CABP4, CABP5, CABP7, CABYR, CACNA1A, CACNA1B, CACNA1C, CACNA1D, CACNA1E, CACNA1F, CACNA1H, CACNA1S, CACNA2D1, CACNA2D2, CACNA2D3, CACNA2D4, CAD, CADPS, CADPS2, CALB1, CALB2, CALCOCO1
10. CALCOCO2, CALM1, CALM2, CALM3, CALML3, CALML5, CALML6, CALN1, CALR, CALR3, CALU, CAMK2A, CANT1, CANX, CAPN1, CAPN11, CAPN12, CAPN14, CAPN15, CAPN2, CAPN3, CAPN8, CAPN9, CAPNS1, CAPNS2, CAPRIN2, CAPS, CAPS2, CAPSL, CARD9, CARNS1, CARS1, CARS2, CASQ1, CASQ2, CASR, CASZ1, CAT, CBFA2T2, CBFA2T3, CBL, CBLB, CBLC, CBLL1, CBLL2, CBS, CCNB1IP1, CCS, CD209, CD320
11. CDA, CDADC1, CDC123, CDC42BPA, CDC42BPB, CDC42BPG, CDC7, CDH1, CDH10, CDH11, CDH12, CDH13, CDH15, CDH16, CDH17, CDH18, CDH19, CDH2, CDH20, CDH22, CDH23, CDH24, CDH26, CDH3, CDH4, CDH5, CDH6, CDH7, CDH8, CDH9, CDIP1, CDIPT, CDK15, CDK2, CDK5RAP1, CDKAL1, CDKN1A, CDO1, CELA1, CENPV, CENPVL1, CENPVL2, CENPVL3, CEPT1, CETN1, CETN2, CETN3, CFI, CGAS, CGREF1
12. CGRRF1, CH25H, CHAMP1, CHD3, CHD4, CHD5, CHEK2, CHFR, CHN1, CHN2, CHORDC1, CHP1, CHP2, CHPF, CHPT1, CHSY1, CHSY3, CHURC1, CIAO2A, CIAO3, CIAPIN1, CIB1, CIB2, CIB3, CIB4, CILK1, CIROP, CISD1, CISD2, CISD3, CIT, CIZ1, CLCA1, CLCA2, CLCA4, CLCNKA, CLCNKB, CLEC17A, CLEC4A, CLEC4C, CLEC4D, CLEC4E, CLEC4M, CLEC6A, CLEC7A, CLIP1, CLPX, CLXN, CLYBL, CMC1
13. CNBP, CNDP1, CNDP2, CNOT4, CNOT6, CNOT6L, CNOT7, CNOT8, COL10A1, COL11A1, COL11A2, COL18A1, COL1A1, COL1A2, COL25A1-DT, COL27A1, COL2A1, COL3A1, COL5A1, COL5A2, COL9A1, COLEC11, COLEC12, COMMD1, COMT, COP1, COPS5, COQ7, COX15, COX17, COX5A, COX5B, CP, CPA1, CPA2, CPA3, CPA4, CPA5, CPA6, CPB1, CPB2, CPD, CPE, CPEB1, CPEB4, CPM, CPN1, CPNE1, CPNE2, CPNE3
14. CPNE4, CPNE5, CPNE6, CPNE7, CPNE8, CPNE9, CPO, CPPED1, CPQ, CPSF3, CPSF4, CPSF4L, CPXM1, CPZ, CRACR2A, CRBN, CREB5, CREBBP, CRIP1, CRIP2, CRIP3, CRNN, CRP, CRYAA, CRYAB, CSGALNACT1, CSGALNACT2, CSH1, CSH2, CSHL1, CSK, CSNK2B, CSRP1, CSRP2, CSRP3, CTCF, CTCFL, CTDSP1, CTDSP2, CTDSPL, CUBN, CUL9, CUTC, CXXC1, CXXC4, CXXC5, CYB561, CYB561A3, CYB561D1, CYB561D2
15. CYB5A, CYB5B, CYB5D1, CYB5R4, CYBA, CYBB, CYBRD1, CYC1, CYCS, CYGB, CYLD, CYP11A1, CYP11B1, CYP11B2, CYP17A1, CYP19A1, CYP1A1, CYP1A2, CYP1B1, CYP20A1, CYP21A2, CYP24A1, CYP26A1, CYP26B1, CYP26C1, CYP27A1, CYP27B1, CYP27C1, CYP2A13, CYP2A6, CYP2A7, CYP2B6, CYP2C18, CYP2C19, CYP2C8, CYP2C9, CYP2D6, CYP2D7, CYP2E1, CYP2F1, CYP2G1P, CYP2J2, CYP2R1, CYP2S1, CYP2U1, CYP2W1, CYP39A1, CYP3A4, CYP3A43, CYP3A5
16. CYP3A7, CYP46A1, CYP4A11, CYP4A22, CYP4B1, CYP4F11, CYP4F12, CYP4F2, CYP4F22, CYP4F3, CYP4F8, CYP4V2, CYP4X1, CYP4Z1, CYP51A1, CYP7A1, CYP7B1, CYP8B1, CZIB, D2HGDH, DAGLA, DAGLB, DBF4, DBF4B, DBH, DBR1, DCAF15, DCD, DCLRE1A, DCP2, DCST1, DCT, DCTD, DCTPP1, DDAH1, DDR1, DDX11, DDX11L8, DDX12P, DDX41, DDX59, DEAF1, DEF8, DGCR8, DGKA, DGKB, DGKD, DGKE, DGKG, DGKH
17. DGKK, DGKQ, DGKZ, DHDDS, DHH, DHX36, DHX57, DHX58, DHX9, DICER1, DIDO1, DIS3L2, DMAC2L, DMD, DMPK, DMRT1, DMRT2, DMRT3, DMRTA1, DMRTA2, DMRTB1, DMRTC2, DNA2, DNAJA1, DNAJA2, DNAJA3, DNAJA4, DNAJC21, DNAJC24, DNASE1L2, DNLZ, DNMT1, DNMT3A, DNMT3B, DNMT3L, DNPEP, DNTT, DOC2A, DOC2B, DOHH, DPAGT1, DPEP1, DPEP2, DPF1, DPF2, DPF3, DPH1, DPH2, DPH3, DPH3P1
18. DPM1, DPP3, DPYD, DPYS, DRD4, DRG1, DRG2, DROSHA, DRP2, DSC1, DSC2, DSC3, DSE, DSG1, DSG2, DSG3, DSG4, DST, DTD1, DTNA, DTNB, DTX1, DTX2, DTX3, DTX3L, DTX4, DUOX1, DUOX2, DUS3L, DUSP12, DXO, DYRK3, DYRK4, DYSF, DYTN, DZANK1, DZIP1, DZIP1L, DZIP3, E4F1, EBF1, EBF2, EBF3, EBF4, ECE1, ECE2, ECEL1, EDEM3, EDIL3, EEA1
19. EEF1A2, EEF1AKMT4-ECE2, EFCAB11, EFCAB12, EFCAB14, EFCAB3, EFCAB5, EFCAB6, EFCAB7, EFCAB9, EFHB, EFHD1, EFHD2, EGLN1, EGLN2, EGLN3, EGR1, EGR2, EGR3, EGR4, EHD1, EHD2, EHD3, EHD4, EHMT1, EHMT2, EIF2S2, EIF5B, ELAC1, ELAC2, ELP3, EME1, ENDOG, ENDOU, ENDOV, ENO1, ENO2, ENO3, ENOPH1, ENOSF1, ENPEP, ENPP1, ENPP2, ENPP3, ENPP4, ENPP5, ENPP6, ENPP7, ENTPD7, ENTPD8
20. EP300, EPHX2, EPRS1, EPS15, EPS15L1, EPX, ERAP1, ERAP2, ERCC2, ERCC5, ERI1, ERI2, ERI3, ERMP1, ERN1, ERN2, ERVK-10, ERVK-11, ERVK-18, ERVK-19, ERVK-21, ERVK-24, ERVK-25, ERVK-5, ERVK-6, ERVK-7, ERVK-8, ERVK-9, ESCO1, ESCO2, ESR1, ESR2, ESRRA, ESRRB, ESRRG, ESYT1, ESYT2, ESYT3, ETFDH, ETHE1, EWSR1, EXD2, EXD3, EXO1, EXO5, EXOG, EXOSC10, EXT1, EXT2, EXTL2
21. EXTL3, EYA1, EYA2, EYA3, EYA4, F13A1, F5, F8, F9, FA2H, FAAP20, FADS2B, FAH, FAHD1, FAHD2A, FAHD2B, FAM170A, FAM20B, FAM20C, FAN1, FANCL, FARSA, FARSB, FBLIM1, FBP1, FBP2, FBXL19, FBXL5, FBXO11, FBXO30, FBXO40, FBXO43, FBXO5, FCER2, FCN1, FCN2, FCN3, FDFT1, FDPS, FDX1, FDX2, FECH, FEM1B, FEN1, FER1L5, FER1L6, FEZF1, FEZF2, FGA, FGD1
22. FGD2, FGD3, FGD4, FGD5, FGD6, FGG, FHL1, FHL2, FHL3, FHL5, FIBCD1, FIGNL1, FIZ1, FKBP10, FKBP14, FKBP7, FKBP8, FKBP9, FKBP9P1, FKRP, FLG, FLG2, FLYWCH1, FNIP1, FNTB, FOLH1, FOLH1B, FOXK2, FOXP1, FOXP2, FOXP3, FOXP4, FPGS, FRAS1, FREM1, FREM2, FREM3, FRRS1, FSTL4, FSTL5, FTH1, FTH1P19, FTHL17, FTL, FTMT, FTO, FURIN, FUS, FXN, FYCO1
23. FYN, G2E3, GALNS, GALNT1, GALNT10, GALNT11, GALNT12, GALNT13, GALNT14, GALNT15, GALNT16, GALNT17, GALNT18, GALNT2, GALNT3, GALNT4, GALNT5, GALNT6, GALNT7, GALNT8, GALNT9, GALNTL5, GALNTL6, GALT, GART, GAS6, GATA1, GATA2, GATA3, GATA4, GATA5, GATA6, GATAD1, GATAD2A, GATAD2B, GBGT1, GCA, GCH1, GCM1, GCM2, GDA, GDE1, GDPD1, GDPD2, GDPD3, GDPD4, GEN1, GET3, GFI1, GFI1B
24. GGPS1, GH1, GIT1, GIT2, GJB2, GK, GLCE, GLI1, GLI2, GLI3, GLI4, GLIS1, GLIS2, GLIS3, GLO1, GLRA1, GLRA2, GLRA3, GLRX2, GLRX3, GLRX5, GLUL, GMEB1, GMEB2, GMIP, GMPPB, GMPR, GMPR2, GNA11, GNA12, GNA13, GNA14, GNA15, GNAI1, GNAI2, GNAI3, GNAL, GNAO1, GNAQ, GNAS, GNAT1, GNAT2, GNAT3, GNAZ, GNE, GNPTAB, GNS, GORASP1, GPATCH8, GPD2
25. GPHN, GPR39, GRID2, GRIN1, GRIN2A, GRIN2B, GSN, GSS, GTF2B, GTF2E1, GTF2H2, GTF2H2C, GTF2H3, GTF3A, GTPBP6, GTPBP8, GTSF1, GTSF1L, GUCA1A, GUCA1B, GUCA1C, GUCY1B1, GUCY1B2, GYG1, GYG2, GZF1, HAAO, HACL1, HAGH, HAGHL, HARBI1, HAVCR2, HBA2, HBB, HBD, HBE1, HBG1, HBG2, HBM, HBQ1, HBZ, HCCS, HDAC1, HDAC10, HDAC4, HDAC5, HDAC6, HDAC7, HDAC8, HDAC9
26. HDDC2, HDDC3, HDHD2, HELZ, HELZ2, HENMT1, HEPH, HEPHL1, HERC2, HERVK, HFM1, HGD, HGS, HHIP, HIC1, HIC2, HIF1AN, HINFP, HIVEP1, HIVEP2, HIVEP3, HLTF, HMGCL, HMGCLL1, HMOX1, HMOX2, HNF4A, HNF4G, HPCA, HPCAL1, HPCAL4, HPD, HPDL, HPGDS, HPRT1, HPX, HR, HRG, HRNR, HSCB, HSPG2, HTN3, IDE, IDH1, IDH2, IDH3A, IDH3G, IDI1, IDI2, IDO1
27. IDO2, IDS, IFIH1, IFT25, IGHMBP2, IHH, IKBKG, IKZF1, IKZF2, IKZF3, IKZF4, IKZF5, ILK, ILKAP, ILVBL, IMPA1, IMPA2, IMPDH1, IMPDH2, ING1, ING2, ING3, ING4, ING5, INO80B, INPP1, INPP5B, INSM1, INSM2, INTS11, INTS12, INTS14, IPMK, IREB2, IRF2BP1, IRF2BP2, IRF2BPL, ISCA1, ISCA2, ISCU, ISG20, ISL1, ISL2, ITGA1, ITGA10, ITGA11, ITGA2, ITGA2B, ITGA3, ITGA4
28. ITGA5, ITGA6, ITGA7, ITGA8, ITGA9, ITGAD, ITGAE, ITGAL, ITGAM, ITGAV, ITGAX, ITGB1, ITGB1BP2, ITGB2, ITGB3, ITGB4, ITGB5, ITGB6, ITGB7, ITGB8, ITK, ITLN1, ITLN2, ITPA, ITPK1, ITPR1, ITPR2, ITSN1, ITSN2, JADE1, JADE2, JADE3, JAK1, JAK2, JAZF1, JMJD1C, JMJD4, JMJD6, JMJD7, KALRN, KAT5, KAT6A, KAT6B, KAT7, KAT8, KCMF1, KCNC2, KCNC3, KCNC4, KCND1
29. KCND2, KCND3, KCNIP1, KCNIP2, KCNIP3, KCNIP4, KCNJ11, KCNJ12, KCNK12, KCNK13, KCNK16, KCNK17, KCNK18, KCNK2, KCNK3, KCNK4, KCNK5, KCNK6, KCNK9, KCNMA1, KCNT1, KDM1B, KDM2A, KDM2B, KDM3A, KDM3B, KDM4A, KDM4B, KDM4C, KDM4D, KDM4E, KDM4F, KDM5A, KDM5B, KDM5C, KDM5D, KDM6A, KDM6B, KDM7A, KDM8, KEL, KIAA0753, KIF1A, KIF4A, KIF4B, KIN, KIT, KLF1, KLF10, KLF11
30. KLF12, KLF13, KLF14, KLF15, KLF16, KLF17, KLF18, KLF2, KLF3, KLF4, KLF5, KLF6, KLF7, KLF8, KLF9, KLK4, KMT2A, KMT2B, KMT2C, KMT2D, KMT2E, KMT5B, KMT5C, KSR1, KSR2, L3MBTL1, L3MBTL2, L3MBTL3, L3MBTL4, LACC1, LACTB2, LALBA, LANCL1, LAP3, LARGE1, LARGE2, LASP1, LATS1, LATS2, LCP1, LDB3, LECT2, LENG9, LETM1, LFNG, LHPP, LHX1, LHX2, LHX3, LHX4
31. LHX5, LHX6, LHX8, LHX9, LIAS, LIG1, LIG3, LIG4, LIMA1, LIMCH1, LIMD1, LIMD2, LIMK1, LIMK2, LIMS1, LIMS2, LIMS3, LIMS4, LIN28A, LIN28B, LIN54, LITAF, LITAFD, LMAN1, LMAN2, LMAN2L, LMCD1, LMLN, LMO1, LMO2, LMO3, LMO4, LMO7, LMTK3, LMX1A, LMX1B, LNPEP, LNPK, LNX1, LNX2, LONRF1, LONRF2, LONRF3, LOX, LOXL1, LOXL2, LOXL3, LOXL4, LPCAT1, LPCAT2
32. LPL, LPO, LPP, LPXN, LRP1, LRP2, LRP8, LRRK1, LRSAM1, LTA4H, LTF, LTN1, LVRN, LYAR, MAB21L1, MACF1, MAEA, MAK, MAN1A2, MAN1B1, MAN1C1, MAN2A1, MAN2A2, MAN2B1, MAN2B2, MAN2C1, MAP2K2, MAP2K5, MAP2K7, MAP3K1, MAP3K13, MAP3K15, MAP3K2, MAP3K20, MAP3K3, MAP3K4, MAP3K5, MAP3K6, MAP3K7, MAP3K8, MAPDA, MAPK12, MARCHF1, MARCHF10, MARCHF11, MARCHF2, MARCHF3, MARCHF4, MARCHF5, MARCHF6
33. MARCHF7, MARCHF8, MARCHF9, MARK1, MARK2, MASP1, MASP2, MAST1, MAST2, MAST4, MAT1A, MAT2A, MATCAP2, MATR3, MAZ, MB, MBD1, MBLAC1, MBLAC2, MBNL1, MBNL2, MBNL3, MBTD1, MBTPS2, MCEE, MCFD2, MCM10, MCM2, MCTP1, MCTP2, MDM2, MDM4, MDP1, ME1, ME2, ME3, MECOM, MEFV, MELTF, MEP1A, MEP1B, METAP1, METAP1D, METAP2, METTL17, MEX3A, MEX3B, MEX3C, MEX3D, MFNG
34. MGAT1, MGAT2, MGAT4A, MGAT4B, MGAT4C, MGAT5B, MGMT, MGRN1, MIB1, MIB2, MICAL1, MICAL2, MICAL3, MICALL1, MICALL2, MICU1, MICU3, MID1, MID2, MIOS, MIOX, MIPEP, MIS18A, MKNK1, MKNK2, MKRN1, MKRN2, MKRN3, MKRN4P, MLLT10, MLLT6, MLPH, MME, MMEL1, MMP1, MMP10, MMP11, MMP12, MMP13, MMP14, MMP15, MMP16, MMP17, MMP19, MMP2, MMP20, MMP21, MMP23B, MMP24, MMP25
35. MMP26, MMP27, MMP28, MMP3, MMP7, MMP8, MMP9, MMUT, MNAT1, MOB1A, MOB1B, MOB2, MOB3A, MOB3B, MOB3C, MOB4, MOCS1, MOCS3, MOK, MORC1, MORC2, MORC3, MORC4, MOXD1, MOXD2P, MPI, MPND, MPO, MPPE1, MPPED2, MPTX1, MRS2, MSL2, MSRB1, MSRB2, MSRB3, MSS51, MT-CO1, MT-CO2, MT-CYB, MT1A, MT1B, MT1DP, MT1E, MT1F, MT1G, MT1H, MT1HL1, MT1L, MT1M
36. MT1X, MT2A, MT3, MT4, MTA1, MTA2, MTA3, MTARC1, MTF1, MTF2, MTG2, MTHFS, MTMR3, MTMR4, MTPAP, MTR, MUC5AC, MUC5B, MUL1, MUS81, MUSK, MUTYH, MVK, MYBPC3, MYCBP2, MYL10, MYL11, MYL12A, MYL12B, MYL2, MYL5, MYL7, MYL9, MYLIP, MYLK, MYNN, MYO9A, MYO9B, MYOC, MYOF, MYRIP, MYSM1, MYT1, MYT1L, MZF1, NAALAD2, NAALADL1, NADK, NAIP, NANOS1
37. NANOS2, NANOS3, NAPEPLD, NAPRT, NAXE, NBR1, NCALD, NCS1, NDUFS1, NDUFS2, NDUFS7, NDUFS8, NDUFV1, NDUFV2, NECAB1, NECAB2, NECAB3, NEIL2, NEIL3, NEK1, NEK10, NEK11, NEK2, NEK3, NEK4, NEK5, NEK6, NEK7, NEK8, NEK9, NENF, NEURL1, NEURL1B, NEURL3, NFS1, NFU1, NFX1, NFXL1, NGB, NGLY1, NHLRC1, NIM1K, NINL, NKD1, NKD2, NLK, NLN, NME1, NME2, NME2P1
38. NME3, NME4, NME6, NMRK1, NMRK2, NOB1, NOCT, NOL3, NOS1, NOS2, NOS3, NOTCH1, NOX1, NOX3, NOX5, NPAS2, NPEPL1, NPEPPS, NPEPPSL1, NPLOC4, NPTX1, NPTX2, NPTXR, NQO2, NR1D1, NR1D2, NR1H2, NR1H3, NR1H4, NR1I2, NR1I3, NR2C1, NR2C2, NR2E1, NR2E3, NR2F1, NR2F2, NR2F6, NR3C1, NR3C2, NR4A1, NR4A2, NR4A3, NR5A1, NR5A2, NR6A1, NRAP, NRDC, NRP1, NRP2
39. NRXN1, NRXN2, NRXN3, NSD1, NSD2, NSD3, NSF, NSMCE1, NSMCE2, NT5C, NT5C2, NT5C3A, NT5C3B, NT5DC1, NT5DC2, NT5DC3, NT5DC4, NT5E, NT5M, NTHL1, NUAK1, NUAK2, NUBP1, NUBP2, NUBPL, NUCB1, NUCB2, NUDT1, NUDT10, NUDT11, NUDT12, NUDT13, NUDT15, NUDT16, NUDT17, NUDT18, NUDT19, NUDT22, NUDT3, NUDT4, NUDT4B, NUDT5, NUDT7, NUDT8, NUFIP1, NUP153, NUP42, NUS1, O00370, OAS1
40. OAS2, OAS3, OBI1, OBSCN, OC90, OCM, OCM2, OGDH, OGDHL, OGFOD1, OGFOD2, OGFOD3, OIP5, OLA1, OMA1, OPTN, OR4E2, ORC1, OSGEP, OSGEPL1, OSR1, OSR2, OTOF, OTOL1, OTUD7A, OTUD7B, OVCH1, OVCH2, OVOL1, OVOL2, OVOL3, OXSR1, P2RX3, P2RX7, P3H1, P3H2, P3H3, P4HA1, P4HA2, P4HA3, P4HTM, PADI1, PADI2, PADI4, PAH, PAK3, PAM, PAN2, PAN3, PANK4
41. PAPOLA, PAPOLB, PAPOLG, PAPPA, PAPPA2, PARN, PARP1, PARP12, PATZ1, PC, PCCA, PCDH19, PCDHA4, PCDHA7, PCDHB6, PCDHB8, PCGF1, PCGF2, PCGF3, PCGF5, PCGF6, PCK1, PCK2, PCLO, PDCD2, PDCD6, PDE10A, PDE11A, PDE12, PDE1A, PDE1B, PDE1C, PDE2A, PDE3A, PDE3B, PDE4A, PDE4B, PDE4C, PDE4D, PDE5A, PDE6A, PDE6B, PDE6C, PDE7A, PDE7B, PDE8A, PDE8B, PDE9A, PDF, PDHA1
42. PDHA2, PDHB, PDLIM1, PDLIM2, PDLIM3, PDLIM4, PDLIM5, PDLIM7, PDP1, PDP2, PDSS1, PDXK, PDXP, PDZD8, PDZRN3, PDZRN4, PEF1, PEG10, PEG3, PELO, PEPD, PEX10, PEX12, PEX2, PFAS, PFKL, PFKM, PFKP, PGGT1B, PGK1, PGK2, PGLYRP2, PGM1, PGM2, PGM2L1, PGM3, PGP, PGR, PGRMC1, PHC1, PHC2, PHC3, PHEX, PHF1, PHF10, PHF11, PHF12, PHF13, PHF14, PHF19